Regulation of extrinsic apoptotic pathway, XIAP
KEGG network element N01583, Homo sapiens
Type: Reference

## Definition
XIAP -| (RIPK1+RIPK3+FADD+CASP8)

## Steps
(1) XIAP inhibits (RIPK1+RIPK3+FADD+CASP8).

## Genes
- XIAP; X-linked inhibitor of apoptosis (GeneID 331)
- RIPK1; receptor interacting serine/threonine kinase 1 (GeneID 8737)
- RIPK3; receptor interacting serine/threonine kinase 3 (GeneID 11035)
- FADD; Fas associated via death domain (GeneID 8772)
- CASP8; caspase 8 (GeneID 841)

## Network maps
- TNF signaling (nt06516)
- Necroptosis (nt06527)

## Pathways
- TNF signaling pathway (hsa04668)

## References
- Mudde ACA et al. Evolution of Our Understanding of XIAP Deficiency. Front Pediatr 9:660520 (2021) doi:10.3389/fped.2021.660520
